MutS-alpha complex (MSH2-MSH6)
Signalling relations curated in SPIKE. Organism: Homo sapiens.
S.Y. Siehler et al. DNA Repair 8 (2009) 242-252
MutS alpha  preferentially recognizes mismatches involving one or two unpaired nucleotides.

- Complex with members: MSH2, MSH6
- Upstream: IDLs activates (+) MutS-alpha complex by physical interaction, acting on MSH6 [Buermeyer 1999, PMID 10690417]
- Upstream: mismatched  DNA bases activates (+) MutS-alpha complex, acting on MSH6 [Buermeyer 1999, PMID 10690417]
- Downstream: MutS-alpha complex activates (+) MUTL-alpha by physical interaction, acting on PMS2 [Li 2008, PMID 18157157]
- Interacts with: PCNA (IP) [PMID 18326858]; IDLs [PMID 16612326]; HMGB1 (IP) [PMID 15014079]; MUTL-beta [PMID 11809883]; MUTYH (IP) [PMID 11801590]; MUTL-alpha [PMID 16612326]; mismatched  DNA bases [PMID 16464007]